Curated lipid reactions of one Ciona intestinalis enzyme (SwissLipids):

- 1 O2 + 1 H+ + 1 cholesterol + 1 NADPH => 1 cholesta-5,7-dien-3beta-ol + 1 NADP+ + 2 H2O [RHEA:45025]

Name of this entry: nvd-Ci-2 (Cholesterol 7-desaturase nvd 2, F7J187), Ciona intestinalis.